Reaction: 8 HemeBoxidized (MNXM1093146) = Hemozoin (MNXM1093191)
Not balanced or not checked.
Compounds:
- HemeBoxidized (MNXM1093146; biggM:hemeBo)
- Hemozoin (MNXM1093191; biggM:hmz)

The same reaction in each source database:
- BiGG: Hemozoin = 8 HemeBoxidized

Names: HemozoinSynthase

Source identifiers: BiGG HMZ
MetaNetX MNXR158902
